SOD2 (SGD:S000001050)
GO-CAM causal activity model. Organism: Saccharomyces cerevisiae S288C.

Annotated activities:
- SOD2 acts in reactive oxygen species metabolic process [PMID 3520557]
- SOD2 has superoxide dismutase activity [PMID 238997]
Other statements:
- SOD2 (located in mitochondrial matrix) [PMID 238997]
- SOD2 (located in mitochondrion) [PMID 24769239]